Organism: Sulfurovum sp. (strain NBC37-1)

Sub-pathway: D-glyceraldehyde 3-phosphate and glycerone phosphate from D-glucose
Step 3 of 4: ATP-dependent 6-phosphofructokinase, gene pfkA (SUN_1472), UniProt A6QAB4, EC 2.7.1.11
  beta-D-fructose 6-phosphate + ATP = beta-D-fructose 1,6-bisphosphate + ADP + H(+) [RHEA:16109]
  Cofactors: Mg(2+)
  Regulation: Allosterically activated by ADP and other diphosphonucleosides, and allosterically inhibited by phosphoenolpyruvate.
  Location: Cytoplasm
  Evidence for the pathway: by sequence model

Sub-pathway: D-glyceraldehyde 3-phosphate from glycerone phosphate
Step 1 of 1: Triosephosphate isomerase, gene tpiA (SUN_2202), UniProt A6QCD3, EC 5.3.1.1
  D-glyceraldehyde 3-phosphate = dihydroxyacetone phosphate [RHEA:18585]
  Location: Cytoplasm
  Function: Involved in the gluconeogenesis. Catalyzes stereospecifically the conversion of dihydroxyacetone phosphate (DHAP) to D-glyceraldehyde-3-phosphate (G3P).
  Evidence for the pathway: by sequence model

Pathway: glycolysis (carbohydrate degradation) in Sulfurovum sp. (strain NBC37-1).
